Secretory Carrier-Associated Membrane Protein (SCAMP)
Organism: Homo sapiens
Source: TCDB, family

Members (5):
SCAMP1, SCAMP2, SCAMP3, SCAMP4, SCAMP5